# (Gal)3 (GlcNAc)5 (Man)3 (Neu5Ac)3 (Asn)1
KEGG glycan G11877

Properties
- Mass: 2862.6 (Asn)
- Composition: (Gal)3 (GlcNAc)5 (Man)3 (Neu5Ac)3 (Asn)1

Cross-references
- CCSD
- GlyTouCan: G89877QI
- JCGGDB: JCGG-STR022599
